SARS2 (Homo sapiens): relations recorded in Comparative Toxicogenomics Database
Gene-to-gene relations here were derived automatically, often by joining two papers through a shared chemical. They need not mean that one gene acts on the other.

SARS2 has its expression controlled by FGF2 [PMID 37664457].
SARS2 has its state changed by OGA.
SARS2 is affected by N(alpha)-methyl-L-tryptophan [PMID 31054353]; acrylamide [PMID 32763439]; atrazine [PMID 22378314]; dicrotophos [PMID 28302478]; enzyme inhibitor [PMID 23301498]; ivermectin [PMID 32959892]; lipopolysaccharide [PMID 31059760]; paracetamol [PMID 25704631, 29067470, 31059760]; potassium dichromate [PMID 23718831]; ribonucleotide; sulforaphane [PMID 31838189]; sunitinib [PMID 31533062]; thapsigargin [PMID 29453283]; trichostatin A [PMID 28542535]; tunicamycin [PMID 22378314]; urethane [PMID 28818685]; valproic acid [PMID 25979313, 29154799].